Pathway: polypeptide chain elongation
Organism: Drosophila ananassae (Fruit fly)

Class: Protein biosynthesis

Member: Elongation factor G, mitochondrial, gene ico, UniProt B3MK91
  Location: Mitochondrion
  Function: Mitochondrial GTPase that catalyzes the GTP-dependent ribosomal translocation step during translation elongation. During this step, the ribosome changes from the pre-translocational (PRE) to the post-translocational (POST) state as the newly formed A-site-bound peptidyl-tRNA and P-site-bound deacylated tRNA move to the P and E sites, respectively. Catalyzes the coordinated movement of the two tRNA molecules, the mRNA and conformational changes in the ribosome. Essential during development as it acts as a retrograde signal from mitochondria to the nucleus to slow down cell proliferation if mitochondrial energy output is low (By similarity).
  Evidence for the pathway: by sequence model
